A KEGG ortholog group

Pathways:
* Protein digestion and absorption (map04974)

Functional classification:
* KEGG Orthology (KO) > Brite Hierarchies > Protein families: metabolism > Peptidases and inhibitors
* KEGG Orthology (KO) > Brite Hierarchies > Protein families: signaling and cellular processes > Glycosylphosphatidylinositol (GPI)-anchored proteins
* Enzymes > 3. Hydrolases > 3.4  Acting on peptide bonds (peptidases) > 3.4.11  Aminopeptidases > 3.4.11.9  Xaa-Pro aminopeptidase
* Peptidases and inhibitors > Metallo peptidases > Family M24
* Glycosylphosphatidylinositol (GPI)-anchored proteins > Enzymes

Name of this ortholog: Xaa-Pro aminopeptidase 2
KEGG ortholog K14208
Symbol: XPNPEP2
EC: 3.4.11.9

Genes in model organisms:
* Homo sapiens (human): XPNPEP2
* Mus musculus (house mouse): Xpnpep2
* Rattus norvegicus (rat): Xpnpep2
* Danio rerio (zebrafish): xpnpep2

Cross-references:
* GO: 0004177

References:
* Hyde RJ et al. Molecular cloning and expression in COS-1 cells of pig kidney aminopeptidase P. Biochem J 319 ( Pt 1):197-201 (1996) PMID:8870669
* Ersahin C et al. Aminopeptidase P isozyme expression in human tissues and peripheral blood mononuclear cell fractions. Arch Biochem Biophys 435:303-10 (2005) doi:10.1016/j.abb.2004.12.023
